Tjap1 (MGI:MGI:1921344)
Organism: Mus musculus
Type: Gene Ontology causal activity model

Annotated activities:
- Tjap1 acts causally upstream of or within Golgi organization [PMID 22841714]
- Tjap1 has protein binding; input Arf6 [PMID 22841714]
Other statements:
- Tjap1 (located in bicellular tight junction) [PMID 11602598]
- Tjap1 (located in cytoplasm) [PMID 22841714]
- Tjap1 (located in endosome) [PMID 22841714]
- Tjap1 (located in plasma membrane) [PMID 22841714]
- Tjap1 (located in trans-Golgi network) [PMID 22841714]